Automatic matches of the figure's words to Homo sapiens gene names (unchecked): MTOR, PIK3CA, PIK3CB, PIK3CD, PIK3CG, PIK3R3, PIK3R4, PIK3R5, PIK3R6, PIK3R1, PIK3R2, AKT1, AKT2, AKT3

Caption: Role of Hedgehog (Hh) and PI3K/Akt/mTOR signaling in the regulation of the autophagic process in hematological diseases. Red lines indicate that inhibition of the Hedgehog or PI3K/AKT/mTOR pathways, via their respective inhibitors, activates the autophagic process. Green lines highlight the interaction between these pathways when active, demonstrating how they regulate each other to suppress autophagy. Autophagy plays a dual role in leukemic cells: it can enhance survival under stress, promoting chemoresistance through its cytoprotective effects, or drive cell death, contributing to tumor suppression
Paper: Hedgehog and PI3K/Akt/mTOR Signaling Pathways Involvement in Leukemic Malignancies: Crosstalk and Role in Cell Death. Mariaconcetta Sicurella, et al. Cells. 2025 Feb;14(4). PMC11853774, F2
Pathway figure: Hedgehog (Hh) and PI3K/Akt/mTOR signaling in the regulation of the autophagic process in hematological diseases
